# C1b-C2b:*-*:C1d+C6a-C2c+C6a; C1d-C2c:O1a-*:C1a+C1b+C6a-C1a+C2b+C6a
KEGG reaction class RC00976 (atom-type changes at the reaction centre, the different atoms and the matched atoms)

[Substrate-product pairs]
  Mesaconate / (S)-2-Methylmalate
  2-Methylmaleate / (R)-2-Methylmalate

[Reactions]
  (S)-2-Methylmalate <=> Mesaconate + H2O (R03693)
  (R)-2-Methylmalate <=> 2-Methylmaleate + H2O (R03896)

[Pathways]
  Valine, leucine and isoleucine biosynthesis (rn00290)
  C5-Branched dibasic acid metabolism (rn00660)
  Metabolic pathways (rn01100)
  2-Oxocarboxylic acid metabolism (rn01210)

[Orthologs]
  3-isopropylmalate/(R)-2-methylmalate dehydratase large subunit [EC:4.2.1.33 4.2.1.35] (K01703)
  3-isopropylmalate/(R)-2-methylmalate dehydratase small subunit [EC:4.2.1.33 4.2.1.35] (K01704)
